a mannosylinositol-1-phospho-N-acyl-sphingoid base + H2O = mannosylinositol-1-phosphate + an N-acyl-sphingoid base + H(+)
Rhea reaction RHEA:55696

Left side:
- a mannosylinositol-1-phospho-N-acyl-sphingoid base [mannosylinositol phosphorylceramide(1−)]: CHEBI:64997; formula C16H27NO16PR2, charge -1; SMILES *C(=O)N[C@@H](COP(=O)([O-])O[C@@H]1[C@H](O)[C@H](O)[C@@H](O)[C@H](O)[C@H]1OC1O[C@H](CO)[C@@H](O)[C@H](O)[C@@H]1O)[C@@H](*)O
- H2O [water]: CHEBI:15377; formula H2O, charge 0; SMILES O
Right side:
- mannosylinositol-1-phosphate [mannose-1D-myo-inositol 1-phosphate(2−)]: CHEBI:139147; formula C12H21O14P, charge -2; SMILES O=P([O-])([O-])O[C@@H]1[C@H](O)[C@H](O)[C@@H](O)[C@H](O)[C@H]1OC1O[C@H](CO)[C@@H](O)[C@H](O)[C@@H]1O
- an N-acyl-sphingoid base [N-acylsphingoid]: CHEBI:83273; formula C4H7NO3R2, charge 0; SMILES [1*][C@@H](O)[C@H](CO)NC([2*])=O
- H(+) [hydron]: CHEBI:15378; formula H, charge 1; SMILES [H+]
Reaction SMILES (left to right): *C(=O)N[C@@H](COP(=O)([O-])O[C@@H]1[C@H](O)[C@H](O)[C@@H](O)[C@H](O)[C@H]1OC1O[C@H](CO)[C@@H](O)[C@H](O)[C@@H]1O)[C@@H](*)O.[H]O[H]>>O=P([O-])([O-])O[C@@H]1[C@H](O)[C@H](O)[C@@H](O)[C@H](O)[C@H]1OC1O[C@H](CO)[C@@H](O)[C@H](O)[C@@H]1O.[1*][C@@H](O)[C@H](CO)NC([2*])=O.[H+]
Status: approved, chemically balanced.
General form of 1 reaction(s):
- an alpha-mannosylinositol-1-phosphoceramide + H2O = a D-mannosyl-alpha-1->6-inositol-1-phosphate + an N-acyl-sphingoid base + H(+) (RHEA:66312)

Enzymes curated in Swiss-Prot (1 proteins, 1 organisms):
- Saccharomyces cerevisiae (strain ATCC 204508 / S288c) (Baker's yeast): ISC1, Inositol phosphosphingolipids phospholipase C (P40015; physiological direction left-to-right; experimental; PMID:11006294)

Literature: PMID:11006294
